Organism: Homo sapiens
Source: PhosphoSitePlus regulatory sites

Modified sites with a known effect (2):
- T217 phosphorylation: PAGDGLLtPDAQKGG | function: molecular association, regulation | process: autophagy, induced | protein binding: mucolipin 1 (induced); ALG2 (induced) | PMID 36394115
- S730 phosphorylation: GSKQRSAsQSSLDKL | function: enzymatic activity, inhibited | note: inhibits IAV polymerase activity thus producing an antiviral response | PMID 34319782

Protein: SPAG9 (sperm associated antigen 9)
Protein type: Adaptor/scaffold; Cancer Testis Antigen (CTA)
UniProt: O60271
